Curated chemical-gene interactions, Comparative Toxicogenomics Database
Organism: Mus musculus

Effects on cell and tissue processes:
- [Zearalenone affects metabolic process] which results in increased abundance of the compound, in Liver (PMID 34537261)

Compound: melleolide K (MeSH C408304)
